MNXR199622: glycosylceramidase

Reaction: luteolin + D-glucose = luteolin 4'-O-beta-D-glucoside + H2O
Mass and charge balanced.
Compounds:
- luteolin (MNXM1086; chebi:57545), C15H9O6, charge -1, SMILES O=C1C=C(C2=CC(O)=C(O)C=C2)OC2=CC([O-])=CC(O)=C12
- D-glucose (MNXM1364061; chebi:4167), C6H12O6, charge 0, SMILES OC[C@H]1OC(O)[C@H](O)[C@@H](O)[C@@H]1O
- luteolin 4'-O-beta-D-glucoside (MNXM1363577; chebi:187903), C21H19O11, charge -1, SMILES O=C1C=C(C2=CC(O)=C(O[C@@H]3O[C@H](CO)[C@@H](O)[C@H](O)[C@H]3O)C=C2)OC2=C1C(O)=CC([O-])=C2
- H2O (WATER; mnx:WATER), H2O, charge 0, SMILES [H]O[H]
EC numbers: 3.2.1.62 (glycosylceramidase)

The same reaction in each source database:
- MetaCyc RXN-22890: luteolin 4'-O-beta-D-glucoside + H2O => luteolin + D-glucopyranose + H+
